Text mining of the figure suggests these Homo sapiens genes: STAT6, JAK2, JAK3
Text mining of the figure suggests these Mus musculus genes: Stat6, Jak2, ag, Jak3

Caption: Activation of mast cells initiates a cascade of events resulting in Th2 polarization and both positive and negative feedback regulatory loops. Mast cells are activated when antigen binds to specific IgE molecules bound to FcεRI receptors on the surface of the mast cell. Subsequent crosslinking results in signaling through the IgE receptor and activation of multiple pathways, including the JAK–STAT pathway. STAT5 has been shown to be required for IgE-mediated cytokine production as well as histamine and leukotriene release. Although histamine and leukotrienes cause the early-phase response through vasodilation and bronchial constriction, cytokines such as IL-4 and IL-13 mediate the late-phase response. IL-4 and IL-13 share the ability to signal through the IL-4Rα, which is associated with JAKs 1 and 3, leading to the activation of STAT6. STAT6 activation leads to polarization toward a T helper 2 phenotype, resulting in the release of cytokines such as IL-10, IL-6, IL-5, IL-9, IL-4 and IL-13. IL-4 and IL-13 can both signal through STAT6 in B cells, inducing isotype switching and subsequent production of IgE, which can bind FcεRI on mast cells.– Unlike the allergy-promoting effects of IL-4 on B cells, IL-10 has an inhibitory effect on mast cells, leading to the suppression of both c-kit and FcεRI expression, accompanied by the induction of apoptosis.– Mast cell-derived transforming growth factor-β (TGF-β) also acts as a negative regulator, working in an autocrine manner on mast cells.– IL-5, on the other hand, supports the differentiation, survival and proliferation of both B cells and eosinophils, partly mediated through JAK2–STAT5 signaling, in conjunction with other pathways., Further recruitment of eosinophils occurs through production of the chemokine eotaxin, largely by cells of the airway epithelia. Eotaxin can be induced by the cytokines IL-4, IL-13 and tumor necrosis factor-α (TNF-α), which are derived from Th2 cells and possibly directly from mast cells themselves.–
Paper: Mast cell homeostasis and the JAK–STAT pathway. JK Morales, et al. Genes Immun. ;11(8):599-608. PMC3099592, F2
Pathway figure: Activation of mast cells initiates a cascade of events resulting in Th2 polarization and both positive and negative feedback regulatory loops
